Trypsin inhibitor LH011 inhibited DSS-induced mice colitis via alleviating inflammation and oxidative stress
Trypsin inhibitor LH011 inhibited DSS-induced mice colitis via alleviating inflammation and oxidative stress. Zhenmao Jia, et al. Front Pharmacol. 2022;13:986510. PMC9551103, F8

Schematic diagram of LH011 in treating UC. In conclusion, current experimental results suggested that LH011 could improve DSS-induced mice colitis. On the one hand, LH011 decreased inflammatory response by inhibiting the TLR/NF-κB signaling pathway. On the other hand, LH011 enhanced anti-oxidant capacity by activating the Nrf2/Keap1/HO-1 signaling pathway.

Text mining of the figure suggests these Homo sapiens genes: IL13, TNF, NFKB1, TLR4, RELA, SYT1, GORASP1, WNK1, KEAP1, HMOX1, GABPA, NFE2L2
